(R)-N-acetyl-1-phenylethylamine + H2O = (R)-1-phenylethylamine + acetate
Rhea reaction RHEA:56876

Left side:
- (R)-N-acetyl-1-phenylethylamine: CHEBI:141111; formula C10H13NO, charge 0; SMILES CC(=O)N[C@H](C)c1ccccc1
- H2O [water]: CHEBI:15377; formula H2O, charge 0; SMILES O
Right side:
- (R)-1-phenylethylamine [(1R)-1-phenylethanaminium]: CHEBI:141112; formula C8H12N, charge 1; SMILES C[C@@H]([NH3+])c1ccccc1
- acetate: CHEBI:30089; formula C2H3O2, charge -1; SMILES CC(=O)[O-]
Reaction SMILES (left to right): CC(=O)N[C@H](C)C1=CC=CC=C1.[H]O[H]>>C[C@@H]([NH3+])C1=CC=CC=C1.CC(=O)[O-]
Status: approved, chemically balanced.

Literature: PMID:9237388
